Enzyme: FLT1
Organism: Homo sapiens
Modification: phosphorylation
Protein name: Vascular endothelial growth factor receptor 1

Substrates and sites (the sources may list a subunit or partner of the modifying enzyme):
- FLT1: Tyr1169 [HPRD, KEA, Li2012, PhosphoSite, SIGNOR, phosphoELM; PMID 9299537]; Tyr1213 [BEL-Large-Corpus, HPRD, KEA, Li2012, PhosphoSite, RLIMS-P, SIGNOR, phosphoELM; PMID 11513746, 9600074, 9722576, 11583921, 15212693, 25880726]; Tyr1242 [HPRD, KEA, PhosphoSite, SIGNOR, phosphoELM; PMID 11513746, 11583921, 9722576]; Tyr1327 [HPRD, KEA, PhosphoSite, SIGNOR, phosphoELM; PMID 11513746, 9722576]; Tyr1333 [HPRD, KEA, Li2012, PhosphoSite, REACH, SIGNOR, phosphoELM; PMID 11513746, 11583921, 9600074, 9722576, 29327758]
- GLO1: Tyr136 [SIGNOR; PMID 34838714]
- GNAI1: Tyr154 [SIGNOR; PMID 33139573]; Tyr155 [SIGNOR; PMID 33139573]; Tyr320 [SIGNOR; PMID 33139573]